Pathway: isopentenyl diphosphate biosynthesis via DXP pathway
Organism: Mycolicibacterium gilvum (strain PYR-GCK) (Mycobacterium gilvum (strain PYR-GCK))

Class: Isoprenoid biosynthesis

Sub-pathway: isopentenyl diphosphate from 1-deoxy-D-xylulose 5-phosphate
Step 3 of 6: 4-diphosphocytidyl-2-C-methyl-D-erythritol kinase, gene ispE (Mflv_1934), UniProt A4T6N7, EC 2.7.1.148
  4-CDP-2-C-methyl-D-erythritol + ATP = 4-CDP-2-C-methyl-D-erythritol 2-phosphate + ADP + H(+) [RHEA:18437]
  Function: Catalyzes the phosphorylation of the position 2 hydroxy group of 4-diphosphocytidyl-2C-methyl-D-erythritol.
  Evidence for the pathway: by sequence model
Step 6 of 6: 4-hydroxy-3-methylbut-2-enyl diphosphate reductase, gene ispH (Mflv_2079), UniProt A4T986, EC 1.17.7.4
  isopentenyl diphosphate + 2 oxidized [2Fe-2S]-[ferredoxin] + H2O = (2E)-4-hydroxy-3-methylbut-2-enyl diphosphate + 2 reduced [2Fe-2S]-[ferredoxin] + 2 H(+) [RHEA:24488]
  dimethylallyl diphosphate + 2 oxidized [2Fe-2S]-[ferredoxin] + H2O = (2E)-4-hydroxy-3-methylbut-2-enyl diphosphate + 2 reduced [2Fe-2S]-[ferredoxin] + 2 H(+) [RHEA:24825]
  Cofactors: [4Fe-4S] cluster
  Evidence for the pathway: by sequence model
